EC 2.4.1.199: beta-mannosylphosphodecaprenol-mannooligosaccharide 6-mannosyltransferase (BRENDA)
Reaction: beta-D-mannosylphosphodecaprenol + (1->6)-alpha-D-mannosyloligosaccharide = decaprenol phosphate + (1->6)-alpha-D-mannosyl-(1->6)-alpha-D-mannosyl-oligosaccharide
Class: Transferases > Glycosyltransferases > Hexosyltransferases
Synonyms: mannosylphospholipid-methylmannoside alpha-1,6-mannosyltransferase, mannosyltransferase, mannosylphospholipid-methylmannoside alpha-1,6-

Protein in Mycolicibacterium smegmatis: studied in [Yokoyama 1989]
Natural substrates and products in Mycolicibacterium smegmatis: mannosylphosphodecaprenol + 1,6-alpha-D-mannooligosaccharides -> decaprenol phosphate + 1,6-alpha-D-mannosyl-1,6-alpha-D-mannooligosaccharides (involved in the formation of mannooligosaccharides in membrane of Mycobacterium smegmatis) [Yokoyama 1989]
Substrates and products in Mycolicibacterium smegmatis: beta-mannosylphosphodecaprenol + 1,6-alpha-D-mannobiose -> decaprenol phosphate + 1,6-alpha-D-mannosyltriose [Yokoyama 1989]; beta-mannosylphosphodecaprenol + D-mannose -> ? [Yokoyama 1989]; mannosylphosphodecaprenol + 1,6-alpha-D-mannooligosaccharides -> decaprenol phosphate + 1,6-alpha-D-mannosyl-1,6-alpha-D-mannooligosaccharides (poor substrates are mannose and 1,6-alpha-mannobiose, no substrates are 1,2-, 1,3-alpha-mannooligosaccharides or myo-inositol-2,6-dimannoside) [Yokoyama 1989]; mannosylphosphodecaprenol + 1,6-alpha-D-mannopentaose -> decaprenol phosphate + 1,6-alpha-D-mannohexaose [Yokoyama 1989]; mannosylphosphodecaprenol + 1,6-alpha-D-mannotetraose -> decaprenol phosphate + 1,6-alpha-D-mannosylpentaose [Yokoyama 1989]; mannosylphosphodecaprenol + 1,6-alpha-D-mannotriose -> decaprenol phosphate + 1,6-alpha-D-mannosyltetraose [Yokoyama 1989]; mannosylphosphodecaprenol + methyl-alpha-D-mannoside -> decaprenol phosphate + ? [Yokoyama 1989]; mannosylphosphodecaprenol + myo-inositol-trimannoside -> decaprenol phosphate + ? (with an 1,6-alpha-mannobiose unit as part of its structure) [Yokoyama 1989]; substrate specificity [Yokoyama 1989]
Metals and ions in Mycolicibacterium smegmatis: Mg2+ [Yokoyama 1989]
KM in Mycolicibacterium smegmatis: 2 mM for 1,6-alpha-D-mannotriose [Yokoyama 1989]; 2.4 mM for 1,6-alpha-D-mannotetraose [Yokoyama 1989]; 2.6 mM for 1,6-alpha-D-mannopentaose [Yokoyama 1989]; 28.6 mM for methyl-alpha-D-mannoside [Yokoyama 1989]; 35.7 mM for 1,6-alpha-D-mannobiose [Yokoyama 1989]; 86.9 mM for D-mannose [Yokoyama 1989]
Localisation in Mycolicibacterium smegmatis: membrane [Yokoyama 1989]
pH optimum in Mycolicibacterium smegmatis: 8 (assay at) [Yokoyama 1989]
Temperature optimum in Mycolicibacterium smegmatis: 37 °C (assay at) [Yokoyama 1989]

References:
[Yokoyama 1989] Yokoyama, K.; Ballou, C.E. Synthesis of alpha 1-6-mannooligosaccharides in Mycobacterium smegmatis. Function of beta-mannosylphosphoryldecaprenol as the mannosyl donor (1989), J. Biol. Chem., 264, 21621-21628.